FOXRED1 (Homo sapiens): relations recorded in Comparative Toxicogenomics Database
Gene-to-gene relations here were derived automatically, often by joining two papers through a shared chemical. They need not mean that one gene acts on the other.

FOXRED1 is affected by 2,3,7,8-tetrachlorodibenzodioxine [PMID 21570461, 22574217]; Arsenic [PMID 25304211]; CGP 52608 [PMID 28238834]; Copper [PMID 20971185]; acrylamide [PMID 32763439]; aflatoxin B1 [PMID 27153756]; atrazine [PMID 22378314]; bisphenol A [PMID 31601247]; carbamazepine [PMID 25979313]; copper(II) sulfate [PMID 19549813]; cyclosporin A [PMID 20106945]; doxorubicin [PMID 29803840]; fulvestrant [PMID 31601247]; ivermectin [PMID 32959892]; lead(0) [PMID 19921347]; paracetamol [PMID 29067470]; perfluorooctanoic acid [PMID 26879310]; sodium arsenite [PMID 34032870]; sunitinib [PMID 31533062]; temozolomide [PMID 31758290]; valproic acid [PMID 25979313, 29154799].
FOXRED1 is in a complex with RORA.